SB 203580 (part 3 of 3)
Mus musculus, Comparative Toxicogenomics Database, MeSH C093642

- SB 203580 promotes the reaction [sodium arsenite results in increased expression of STAR mRNA] (PMID 15713539)
- SB 203580 promotes the reaction [sodium arsenite results in increased expression of STAR protein] (PMID 15713539)
- SB 203580 affects the reaction [JTE 907 affects the phosphorylation of STAT5A protein] (PMID 30552973)
- SB 203580 inhibits the reaction [Cadmium Chloride affects the localization of SUMO1 protein] (PMID 12508112)
- SB 203580 inhibits the reaction [[1-methylanthracene co-treated with fluoranthene] results in increased expression of TAF4B mRNA] (PMID 28329830)
- SB 203580 inhibits the reaction [Silicon Dioxide results in increased expression of TGFB1 protein] (PMID 19778233)
- SB 203580 inhibits the reaction [TGFB1 protein inhibits the reaction [1-Methyl-4-phenylpyridinium results in increased expression of and results in increased secretion of TNF protein]] (PMID 26254549)
- SB 203580 inhibits the reaction [perfluorooctane sulfonic acid results in decreased expression of TJP1 protein] (PMID 23761298)
- SB 203580 inhibits the reaction [Lipopolysaccharides results in increased expression of TLR2 mRNA] (PMID 12888452)
- [SB 203580 co-treated with U 0126] inhibits the reaction [Lipopolysaccharides results in increased expression of TNF protein] (PMID 16431125)
- SB 203580 inhibits the reaction [Cisplatin results in increased expression of TNF mRNA] (PMID 15701814)
- SB 203580 inhibits the reaction [Cisplatin results in increased expression of TNF protein] (PMID 15701814)
- SB 203580 inhibits the reaction [cobaltous chloride results in increased expression of TNF protein] (PMID 22472292)
- SB 203580 inhibits the reaction [CPG-oligonucleotide results in increased secretion of TNF protein] (PMID 9799232)
- SB 203580 inhibits the reaction [deoxynivalenol promotes the reaction [Lipopolysaccharides results in increased expression of TNF mRNA]] (PMID 14644621)
- SB 203580 inhibits the reaction [deoxynivalenol promotes the reaction [Lipopolysaccharides results in increased secretion of TNF protein]] (PMID 14644621)
- SB 203580 inhibits the reaction [deoxynivalenol results in increased expression of TNF mRNA] (PMID 14644621)
- SB 203580 inhibits the reaction [deoxynivalenol results in increased secretion of TNF protein] (PMID 14644621)
- SB 203580 inhibits the reaction [Dextran Sulfate results in increased expression of TNF protein] (PMID 27920472)
- SB 203580 inhibits the reaction [endotoxin, Escherichia coli results in increased expression of TNF protein] (PMID 16919916)
- SB 203580 inhibits the reaction [lipopolysaccharide, Escherichia coli O111 B4 results in increased expression of TNF mRNA] (PMID 23690655)
- SB 203580 inhibits the reaction [Lipopolysaccharides results in increased expression of TNF mRNA] (PMID 14644621, 20712904, 23268108)
- SB 203580 inhibits the reaction [Lipopolysaccharides results in increased expression of TNF protein] (PMID 11543732, 15795323, 17464197)
- SB 203580 inhibits the reaction [Lipopolysaccharides results in increased secretion of TNF protein] (PMID 14644621, 1970628, 24525298)
- SB 203580 inhibits the reaction [Mercuric Chloride results in increased expression of TNF mRNA] (PMID 15050407)
- SB 203580 inhibits the reaction [nivalenol results in increased secretion of TNF protein] (PMID 38616237)
- SB 203580 inhibits the reaction [Paraquat promotes the reaction [endotoxin, Escherichia coli results in increased expression of TNF protein]] (PMID 16919916)
- SB 203580 inhibits the reaction [Paraquat results in increased expression of TNF protein] (PMID 16919916)
- SB 203580 inhibits the reaction [TNF protein results in increased expression of VCAM1 protein] (PMID 28483571)
- SB 203580 inhibits the reaction [Alprostadil results in increased secretion of TNFRSF11B protein] (PMID 25677506)
- SB 203580 inhibits the reaction [Dinoprostone results in increased secretion of TNFRSF11B protein] (PMID 25234201)
- SB 203580 inhibits the reaction [Dinoprost results in increased expression of and results in increased secretion of TNFRSF11B protein] (PMID 24333336)
- SB 203580 inhibits the reaction [Prostaglandin D2 results in increased secretion of TNFRSF11B protein] (PMID 24813642)
- SB 203580 inhibits the reaction [Cisplatin results in increased expression of TNFRSF1A protein] (PMID 15701814)
- SB 203580 inhibits the reaction [Cisplatin results in increased expression of TNFRSF1B protein] (PMID 15701814)
- SB 203580 inhibits the reaction [Ethanol results in increased expression of and results in increased phosphorylation of TP53 protein] (PMID 27270636)
- SB 203580 inhibits the reaction [deoxynivalenol results in increased phosphorylation of and results in increased activity of TRP53 protein] (PMID 15976193)
- SB 203580 inhibits the reaction [[1-methylanthracene co-treated with fluoranthene] results in increased expression of TXNRD1 mRNA] (PMID 28329830)
- SB 203580 inhibits the reaction [[resorcinol co-treated with Cycloheximide] results in increased expression of TYR protein] (PMID 29621941)
- SB 203580 inhibits the reaction [resorcinol results in decreased activity of TYR protein] (PMID 29621941)
- SB 203580 inhibits the reaction [Oxygen deficiency results in increased expression of UCP3 protein] (PMID 18579531)
- SB 203580 inhibits the reaction [[1-methylanthracene co-treated with fluoranthene] results in increased expression of VCAM1 mRNA] (PMID 28329830)
- SB 203580 inhibits the reaction [[1-methylanthracene co-treated with fluoranthene] results in increased expression of VEGFA mRNA] (PMID 28329830)
- SB 203580 inhibits the reaction [Arsenic Trioxide results in increased expression of VEGFA mRNA] (PMID 22488045)

Effects on cell and tissue processes:
- SB 203580 inhibits the reaction [Cocaine results in increased adult locomotory behavior] (PMID 25724654)
- SB 203580 inhibits the reaction [[CCR5 gene mutant form results in increased susceptibility to Lipopolysaccharides] which results in increased apoptotic process], in Kidney, Cells, Cultured (PMID 26055553)
- SB 203580 inhibits the reaction [Morphine results in increased apoptotic process], in Microglia, Cell Line (PMID 20600172)
- SB 203580 inhibits the reaction [Troglitazone results in increased apoptotic process], in Osteoblasts, Cell Line (PMID 17363128)
- SB 203580 promotes the reaction [MAPK14 mutant form promotes the reaction [Arsenic Trioxide results in increased apoptotic process]], in Embryo, Mammalian, Fibroblasts (PMID 16818652)
- SB 203580 promotes the reaction [Risedronic Acid results in increased apoptotic process], in Macrophages, Cell Line (PMID 16734383)
- SB 203580 results in decreased apoptotic process, in Photoreceptor Cells, Vertebrate, Cell Line (PMID 17898303)
- SB 203580 affects blood vessel diameter maintenance, in Blood Vessels (PMID 22933112)
- [SB 203580 co-treated with Resveratrol] affects blood vessel diameter maintenance, in Blood Vessels (PMID 22933112)
- U 0126 inhibits the reaction [[SB 203580 co-treated with Resveratrol] affects blood vessel diameter maintenance], in Blood Vessels (PMID 22933112)
- SB 203580 inhibits the reaction [arachidonyl-2-chloroethylamide results in increased cell chemotaxis], in Neutrophils (PMID 32033504)
- SB 203580 inhibits the reaction [Dronabinol results in increased cell death], in Macrophages, Cell Line (PMID 24184660)
- [SB 203580 results in decreased activity of MAPK14 protein] inhibits the reaction [[octanoic acid co-treated with Dexamethasone] results in increased cell differentiation], in 3T3-L1 Cells (PMID 14984747)
- SB 203580 inhibits the reaction [alpha-naphthoflavone results in decreased cell growth], in Hippocampus, Neurons, Cell Line (PMID 30508555)
- SB 203580 inhibits the reaction [[diethyl malate co-treated with Tetradecanoylphorbol Acetate co-treated with Methylcholanthrene] results in decreased cell population proliferation], in Embryonic Structures, Cell Line (PMID 24814887)
- SB 203580 inhibits the reaction [[ferrous chloride results in increased abundance of Iron] which results in decreased cell population proliferation], in Astrocytes, Cells, Cultured (PMID 30914277)
- SB 203580 inhibits the reaction [bafilomycin A1 results in decreased cellular metabolic process], in Skin, Cell Line, Tumor (PMID 31310755)
- SB 203580 promotes the reaction [Ammonium Chloride results in decreased cellular metabolic process], in Skin, Cell Line, Tumor (PMID 31310755)
- SB 203580 promotes the reaction [Chloroquine results in decreased cellular metabolic process], in Skin, Cell Line, Tumor (PMID 31310755)
- SB 203580 inhibits the reaction [[nivalenol affects cytokine production] which results in increased secretion of TNF protein], in Dendritic Cells, Cell Line (PMID 38616237)
- SB 203580 inhibits the reaction [[nivalenol affects cytokine production] which results in increased secretion of TNF protein], in RAW 264.7 Cells (PMID 38616237)
- SB 203580 inhibits the reaction [perfluorooctane sulfonic acid results in decreased establishment of Sertoli cell barrier], in Sertoli Cells, Cells, Cultured (PMID 27818224)
- SB 203580 inhibits the reaction [[amyloid beta-protein (25-35) results in increased import into cell] which results in increased uptake of Ethidium], in Cerebral Cortex, Astrocytes, Cells, Cultured (PMID 27757991)
- SB 203580 results in decreased MAPK cascade, in Photoreceptor Cells, Vertebrate, Cell Line (PMID 17898303)
- SB 203580 inhibits the reaction [[resorcinol affects melanin biosynthetic process] which results in decreased abundance of Melanins], in Melanocytes, Cell Line, Tumor (PMID 29621941)
- SB 203580 inhibits the reaction [[Chalcone analog results in increased positive regulation of oxidoreductase activity] which results in increased NAD(P)H dehydrogenase (quinone) activity], in Hepatocytes, Cell Line, Tumor (PMID 31299238)
- SB 203580 promotes the reaction [tert-Butylhydroperoxide results in increased necrotic cell death], in NIH 3T3 Cells (PMID 28975372)
- SB 203580 inhibits the reaction [sodium arsenite affects negative regulation of cell population proliferation], in NIH 3T3 Cells (PMID 11807808)
- SB 203580 inhibits the reaction [Tetrachlorodibenzodioxin results in increased negative regulation of cell population proliferation], in Osteoblasts, Cell Line (PMID 28836330)
- SB 203580 inhibits the reaction [tetrabromobisphenol A results in increased negative regulation of mitochondrial membrane potential], in Brain, Neural Crest, Cell Line, Tumor (PMID 39586487)
- SB 203580 inhibits the reaction [[Lipopolysaccharides affects nitric oxide transport] which results in increased export of Nitric Oxide], in RAW 264.7 Cells (PMID 28629242)
- SB 203580 promotes the reaction [sclareol results in increased osteoblast differentiation], in Osteoblasts, Cells, Cultured (PMID 33423118)
- SB 203580 results in increased osteoblast differentiation, in Osteoblasts, Cells, Cultured (PMID 33423118)
- sclareol promotes the reaction [SB 203580 results in increased osteoblast differentiation], in Osteoblasts, Cells, Cultured (PMID 33423118)
- SB 203580 affects the reaction [NFE2L2 protein affects the reaction [sodium arsenite promotes the reaction [[CSF1R protein co-treated with TNFSF11 protein] results in increased osteoclast differentiation]]], in RAW 264.7 Cells (PMID 30742845)
- SB 203580 affects the reaction [NFE2L2 protein affects the reaction [sodium arsenite promotes the reaction [[CSF1R protein co-treated with TNFSF11 protein] results in increased osteoclast differentiation]]], in Bone Marrow, Macrophages, Cells, Cultured (PMID 30742845)
- SB 203580 affects the reaction [[NFE2L2 protein affects the susceptibility to sodium arsenite] affects the reaction [[CSF1R protein co-treated with TNFSF11 protein] results in increased osteoclast differentiation]], in RAW 264.7 Cells (PMID 30742845)
- SB 203580 affects the reaction [[NFE2L2 protein affects the susceptibility to sodium arsenite] affects the reaction [[CSF1R protein co-treated with TNFSF11 protein] results in increased osteoclast differentiation]], in Bone Marrow, Macrophages, Cells, Cultured (PMID 30742845)
- SB 203580 inhibits the reaction [sodium arsenite promotes the reaction [[CSF1R protein co-treated with TNFSF11 protein] results in increased osteoclast differentiation]], in RAW 264.7 Cells (PMID 30742845)
- SB 203580 inhibits the reaction [sodium arsenite promotes the reaction [[CSF1R protein co-treated with TNFSF11 protein] results in increased osteoclast differentiation]], in Bone Marrow, Macrophages, Cells, Cultured (PMID 30742845)
- SB 203580 promotes the reaction [sclareol results in decreased osteoclast differentiation], in Bone Marrow, Macrophages, Cells, Cultured (PMID 33423118)
- SB 203580 results in decreased osteoclast differentiation, in Bone Marrow, Macrophages, Cells, Cultured (PMID 33423118)
- sclareol promotes the reaction [SB 203580 results in decreased osteoclast differentiation], in Bone Marrow, Macrophages, Cells, Cultured (PMID 33423118)
- SB 203580 inhibits the reaction [bafilomycin A1 results in increased phosphatidylserine exposure on apoptotic cell surface], in Skin, Cell Line, Tumor (PMID 31310755)
- SB 203580 promotes the reaction [Ammonium Chloride results in increased phosphatidylserine exposure on apoptotic cell surface], in Skin, Cell Line, Tumor (PMID 31310755)
- SB 203580 promotes the reaction [Chloroquine results in increased phosphatidylserine exposure on apoptotic cell surface], in Skin, Cell Line, Tumor (PMID 31310755)
- SB 203580 inhibits the reaction [Cadmium Chloride results in increased positive regulation of apoptotic process], in Spermatocytes, Cell Line (PMID 31676320)
- SB 203580 inhibits the reaction [cordycepin results in increased positive regulation of apoptotic process], in Leydig Cells, Cell Line, Tumor (PMID 26303320)
- SB 203580 inhibits the reaction [Uranyl Nitrate results in increased positive regulation of apoptotic process], in Osteoblasts, Cell Line (PMID 26529667)
- SB 203580 inhibits the reaction [farrerol inhibits the reaction [tert-Butylhydroperoxide results in increased positive regulation of cell death]], in Macrophages, Cell Line (PMID 26111761)
- SB 203580 inhibits the reaction [trimethyltin results in increased positive regulation of cell death], in Neural Stem Cells, Cell Line, Tumor (PMID 26756313)
- SB 203580 inhibits the reaction [Acrylamide results in increased positive regulation of cellular senescence], in Macrophages, Cell Line, Tumor (PMID 25531190)
- SB 203580 inhibits the reaction [titanium dioxide results in increased positive regulation of DNA-binding transcription factor activity], in Epidermal Cells, Cell Line (PMID 34730869)
- SB 203580 inhibits the reaction [TGFB1 protein inhibits the reaction [1-Methyl-4-phenylpyridinium results in increased positive regulation of microglial cell activation]], in Brain, Microglia, Cells, Cultured (PMID 26254549)
- SB 203580 inhibits the reaction [Cadmium Chloride results in increased positive regulation of mitochondrial depolarization], in Spermatocytes, Cell Line, Mitochondria (PMID 31676320)
- SB 203580 inhibits the reaction [Uranyl Nitrate results in decreased positive regulation of mitochondrial membrane potential], in Osteoblasts, Cell Line (PMID 26529667)
- SB 203580 inhibits the reaction [TGFB1 protein inhibits the reaction [1-Methyl-4-phenylpyridinium results in increased positive regulation of neuron death]], in Mesencephalon, Dopaminergic Neurons, Cells, Cultured (PMID 26254549)
- SB 203580 inhibits the reaction [MAP3K3 protein affects positive regulation of NF-kappaB transcription factor activity], in NIH 3T3 Cells (PMID 23707484)
- SB 203580 inhibits the reaction [Lipopolysaccharides results in increased positive regulation of nitric oxide biosynthetic process], in RAW 264.7 Cells (PMID 29906494)
- SB 203580 inhibits the reaction [[Polysaccharides co-treated with IFNG protein] affects positive regulation of nitric oxide biosynthetic process], in Macrophages, Cell Line (PMID 23831309)
- SB 203580 inhibits the reaction [Cocaine results in increased positive regulation of norepinephrine uptake], in Prefrontal Cortex, Synaptosomes (PMID 25724654)
- SB 203580 inhibits the reaction [Cocaine results in increased positive regulation of norepinephrine uptake], in Nucleus Accumbens, Synaptosomes (PMID 25724654)
- SB 203580 inhibits the reaction [Chalcone analog results in increased positive regulation of oxidoreductase activity], in Hepatocytes, Cell Line, Tumor (PMID 31299238)
- SB 203580 inhibits the reaction [Acrylamide results in increased positive regulation of p38MAPK cascade], in Macrophages, Cell Line, Tumor (PMID 25531190)
- SB 203580 inhibits the reaction [Cocaine results in increased positive regulation of p38MAPK cascade], in Prefrontal Cortex, Synaptosomes (PMID 25724654)
- SB 203580 inhibits the reaction [Cocaine results in increased positive regulation of p38MAPK cascade], in Nucleus Accumbens, Synaptosomes (PMID 25724654)
- SB 203580 inhibits the reaction [dibromoacetic acid results in increased positive regulation of p38MAPK cascade], in Spleen, T-Lymphocytes, Cell Line (PMID 29155130)
- SB 203580 inhibits the reaction [perfluorooctane sulfonic acid results in increased positive regulation of p38MAPK cascade], in Sertoli Cells, Cells, Cultured (PMID 27818224)
- SB 203580 inhibits the reaction [TGFB1 protein results in increased positive regulation of p38MAPK cascade], in Brain, Microglia, Cells, Cultured (PMID 26254549)
- SB 203580 inhibits the reaction [[1-methylanthracene co-treated with fluoranthene] results in increased positive regulation of prostaglandin biosynthetic process], in Lung, Epithelial Cells, Cell Line (PMID 30690640)
- SB 203580 inhibits the reaction [Lipopolysaccharides results in increased positive regulation of prostaglandin secretion], in Astrocytes, Cells, Cultured (PMID 26691871)
- SB 203580 inhibits the reaction [[Lipopolysaccharides results in increased positive regulation of prostaglandin secretion] which results in increased secretion of Dinoprostone], in Astrocytes, Cells, Cultured (PMID 26691871)
- SB 203580 inhibits the reaction [perfluorooctane sulfonic acid results in increased positive regulation of protein import into nucleus], in Sertoli Cells, Cells, Cultured (PMID 27818224)
- SB 203580 inhibits the reaction [[perfluorooctane sulfonic acid results in increased positive regulation of protein import into nucleus] which affects the localization of ATF2 protein modified form], in Sertoli Cells, Cells, Cultured (PMID 27818224)
- SB 203580 inhibits the reaction [Cadmium Chloride results in increased positive regulation of reactive oxygen species biosynthetic process], in Spermatocytes, Cell Line, Mitochondria (PMID 31676320)
- SB 203580 inhibits the reaction [Lipopolysaccharides results in increased positive regulation of reactive oxygen species biosynthetic process], in RAW 264.7 Cells (PMID 29906494)
- SB 203580 inhibits the reaction [[Cadmium Chloride results in increased abundance of Cadmium] which results in increased positive regulation of response to endoplasmic reticulum stress], in Spermatocytes, Cell Line (PMID 37261864)
- SB 203580 inhibits the reaction [[Polysaccharides co-treated with IFNG protein] affects positive regulation of tumor necrosis factor production], in Macrophages, Cell Line (PMID 23831309)
- SB 203580 inhibits the reaction [[lipopolysaccharide, E. coli O26-B6 affects protein import into nucleus] which results in increased import of ATF2 protein], in RAW 264.7 Cells, Macrophages (PMID 36219321)
- SB 203580 inhibits the reaction [Troglitazone results in decreased regulation of mitochondrial membrane potential], in Osteoblasts, Cell Line (PMID 17363128)
- SB 203580 results in decreased regulation of p38MAPK cascade, in NIH 3T3 Cells (PMID 23707484)
- SB 203580 affects regulation of superoxide metabolic process, in Blood Vessels (PMID 22933112)
- SB 203580 inhibits the reaction [LEPR gene mutant form affects regulation of superoxide metabolic process], in Mesenteric Arteries (PMID 22933112)
- [N-(2-(4-bromocinnamylamino)ethyl)-5-isoquinolinesulfonamide co-treated with SB 203580] inhibits the reaction [perfluorooctane sulfonic acid results in decreased testosterone secretion], in Leydig Cells (PMID 33359577)
- SB 203580 inhibits the reaction [perfluorooctane sulfonic acid results in decreased testosterone secretion], in Leydig Cells (PMID 33359577)
- SB 203580 inhibits the reaction [[amyloid beta-protein (25-35) results in increased wide pore channel activity] which results in increased uptake of Ethidium], in Cerebral Cortex, Astrocytes, Cells, Cultured (PMID 27757991)
